A biochemical reaction

Equation
Geranylgeranyl diphosphate + 2 Isopentenyl diphosphate <=> all-trans-Hexaprenyl diphosphate + 2 Diphosphate

Compounds
- Diphosphate (C00013, H4P2O7)
- Isopentenyl diphosphate (C00129, C5H12O7P2)
- Geranylgeranyl diphosphate (C00353, C20H36O7P2)
- all-trans-Hexaprenyl diphosphate (C01230, C30H52O7P2)

Substrate-product pairs
- Isopentenyl diphosphate / all-trans-Hexaprenyl diphosphate (RC00279)

Pathways
- Terpenoid backbone biosynthesis (map00900)
- Biosynthesis of secondary metabolites (map01110)

Name of this reaction: geranylgeranyl-diphosphate:isopentenyl-diphosphate transferase (adding 2 isopentenyl units)
KEGG reaction R09246

Enzymes
- hexaprenyl diphosphate synthase [geranylgeranyl-diphosphate specific] (EC 2.5.1.82)

Orthologs
- hexaprenyl diphosphate synthase (hexPS, COQ1, K05355): budding yeast COQ1
- hexaprenyl diphosphate synthase (gdS-2, K21268)

Comment
- 2-step reaction (see R07475+R05613)

Cross-references
- RHEA: 27558
